# hsa-miR-449
Organism: Homo sapiens
Identifier: MIMAT0001541

Regulation collected from pathway and interaction resources:
E2F1 (Transcription factor E2F1) induces transcription of hsa-miR-449 [TransmiR; PMID 20046097, 21857159]
CDK1 (Cyclin-dependent kinase 1) regulates transcription of hsa-miR-449 [TransmiR; PMID 20046097]
FOXJ1 (Forkhead box protein J1) induces transcription of hsa-miR-449 [TransmiR; PMID 21088493]
RB1 (Retinoblastoma-associated protein) regulates transcription of hsa-miR-449 [TransmiR; PMID 20046097]